Organism: Homo sapiens
Source: CORUM
Cell line: HeLa cells; HEK293T cells
Purification: coimmunoprecipitation
Reference: PMID 28178521

Subunits (3):
- CIAO1 (cytosolic iron-sulfur assembly component 1): Probable cytosolic iron-sulfur protein assembly protein CIAO1
- CIAO2B (cytosolic iron-sulfur assembly component 2B): Cytosolic iron-sulfur assembly component 2B
- MMS19 (MMS19 cytosolic iron-sulfur assembly component): MMS19 nucleotide excision repair protein homolog

Complex: CIAO1-CIAO2B-MMS19 complex
The cytoplasmic iron-sulfur assembly (CIA) targeting complex is required for the transfer of an iron-sulfur (Fe-S) cluster to cytoplasmic and nuclear proteins. The complex members MIP18 and CIAO1 associate with the C terminus of MMS19. By doing so, they form a docking site for Fe-S proteins that is disrupted in the absence of either MMS19 or MIP18. The Fe-S helicase XPD seems to be the only exception, since it can interact with MMS19 independently of MIP18 and CIAO1. The direct interaction between MMS19 and MIP18 is required to protect MIP18 from proteasomal degradation.
Synonyms: CIA targeting (MIP18, CIAO1, MMS19) complex; FAM96B-CIAO1-MMS19 complex
Functions: iron-sulfur cluster assembly; protein maturation; cytosolic [4Fe-4S] assembly targeting complex
